One subsystem of iECABU_c1320, a genome-scale metabolic model of Escherichia coli ABU 83972: 26 reactions and 22 genes.

1. Phosphoribosylaminoimidazole carboxylase (mutase rxn), EC 5.4.99.18
   5-amino-1-(5-phospho-D-ribosyl)imidazole-4-carboxylate ⇌ 5-phosphoribosyl-5-carboxyaminoimidazole  (cytosol)
   Genes: purE [ECABU_c06020]

2. Aspartate carbamoyltransferase, EC 2.1.3.2
   L-Aspartate + Carbamoyl phosphate → N-Carbamoyl-L-aspartate + H+ + Phosphate  (cytosol)
   Genes: (pyrI [ECABU_c48110] and pyrB [ECABU_c48120]) or pyrB [ECABU_c48120]

3. Dihydroorotase, EC 3.5.2.3
   (S)-Dihydroorotate + H2O ⇌ N-Carbamoyl-L-aspartate + H+  (cytosol)
   Genes: pyrC [ECABU_c12760]

4. Dihydoorotic acid dehydrogenase (quinone8)
   (S)-Dihydroorotate + Ubiquinone-8 → Orotate + Ubiquinol-8  (cytosol)
   Genes: pyrD [ECABU_c09770]

5. Orotate phosphoribosyltransferase, EC 2.4.2.10
   Orotidine 5'-phosphate + Diphosphate ⇌ Orotate + 5-Phospho-alpha-D-ribose 1-diphosphate  (cytosol)
   Genes: pyrE [ECABU_c40810]

6. Glutamine phosphoribosyldiphosphate amidotransferase, EC 2.4.2.14
   L-Glutamine + H2O + 5-Phospho-alpha-D-ribose 1-diphosphate → L-Glutamate + Diphosphate + 5-Phospho-beta-D-ribosylamine  (cytosol)
   Genes: purF [ECABU_c26440]

7. Phosphoribosylglycinamide synthase, EC 6.3.4.13
   ATP + Glycine + 5-Phospho-beta-D-ribosylamine ⇌ ADP + N1-(5-Phospho-D-ribosyl)glycinamide + H+ + Phosphate  (cytosol)
   Genes: purD [ECABU_c45210]

8. Phosphoribosylglycinamide formyltransferase, EC 2.1.2.2
   10-Formyltetrahydrofolate + N1-(5-Phospho-D-ribosyl)glycinamide ⇌ N2-Formyl-N1-(5-phospho-D-ribosyl)glycinamide + H+ + 5,6,7,8-Tetrahydrofolate  (cytosol)
   Genes: purN [ECABU_c28000]

9. Phosphoribosylformylglycinamidine synthase, EC 6.3.5.3
   ATP + N2-Formyl-N1-(5-phospho-D-ribosyl)glycinamide + L-Glutamine + H2O → ADP + 2-(Formamido)-N1-(5-phospho-D-ribosyl)acetamidine + L-Glutamate + H+ + Phosphate  (cytosol)
   Genes: purL [ECABU_c28580]

10. Phosphoribosylaminoimidazole synthase, EC 6.3.3.1
   ATP + 2-(Formamido)-N1-(5-phospho-D-ribosyl)acetamidine → ADP + 5-amino-1-(5-phospho-D-ribosyl)imidazole + 2 H+ + Phosphate  (cytosol)
   Genes: purM [ECABU_c27990]

11. Phosphoribosylaminoimidazole carboxylase, EC 6.3.4.18
   5-amino-1-(5-phospho-D-ribosyl)imidazole + ATP + Bicarbonate → 5-phosphoribosyl-5-carboxyaminoimidazole + ADP + H+ + Phosphate  (cytosol)
   Genes: purK [ECABU_c06010]

12. Phosphoribosylaminoimidazolecarboxamide formyltransferase, EC 2.1.2.3
   10-Formyltetrahydrofolate + 5-Amino-1-(5-Phospho-D-ribosyl)imidazole-4-carboxamide ⇌ 5-Formamido-1-(5-phospho-D-ribosyl)imidazole-4-carboxamide + 5,6,7,8-Tetrahydrofolate  (cytosol)
   Genes: purH [ECABU_c45220]

13. IMP cyclohydrolase, EC 2.1.2.3, 3.5.4.10
   H2O + IMP ⇌ 5-Formamido-1-(5-phospho-D-ribosyl)imidazole-4-carboxamide  (cytosol)
   Genes: purH [ECABU_c45220]

14. GAR transformylase-T, EC 2.1.2.-
   ATP + Formate + N1-(5-Phospho-D-ribosyl)glycinamide → ADP + N2-Formyl-N1-(5-phospho-D-ribosyl)glycinamide + H+ + Phosphate  (cytosol)
   Genes: purT [ECABU_c21100]

15. Dihydroorotic acid (menaquinone-8)
   (S)-Dihydroorotate + Menaquinone 8 → Menaquinol 8 + Orotate  (cytosol)
   Genes: pyrD [ECABU_c09770]

16. CTP synthase (glutamine), EC 6.3.4.2
   ATP + L-Glutamine + H2O + UTP → ADP + CTP + L-Glutamate + 2 H+ + Phosphate  (cytosol)
   Genes: pyrG [ECABU_c30510]

17. Orotidine-5'-phosphate decarboxylase, EC 4.1.1.23
   H+ + Orotidine 5'-phosphate → CO2 + UMP  (cytosol)
   Genes: pyrF [ECABU_c15650]

18. Phosphoribosylaminoimidazolesuccinocarboxamide synthase, EC 6.3.2.6
   5-amino-1-(5-phospho-D-ribosyl)imidazole-4-carboxylate + L-Aspartate + ATP → (S)-2-[5-Amino-1-(5-phospho-D-ribosyl)imidazole-4-carboxamido]succinate + ADP + H+ + Phosphate  (cytosol)
   Genes: purC [ECABU_c27880]

19. Adenylosuccinate lyase, EC 4.3.2.2
   (S)-2-[5-Amino-1-(5-phospho-D-ribosyl)imidazole-4-carboxamido]succinate ⇌ 5-Amino-1-(5-Phospho-D-ribosyl)imidazole-4-carboxamide + Fumarate  (cytosol)
   Genes: purB [ECABU_c13450]

20. Adenylsuccinate lyase, EC 4.3.2.2
   N6-(1,2-Dicarboxyethyl)-AMP ⇌ AMP + Fumarate  (cytosol)
   Genes: purB [ECABU_c13450]

21. Fumarate dependent DHORD, EC 1.3.98.1
   (S)-Dihydroorotate + Fumarate → Orotate + Succinate  (cytosol)

22. Phosphoribosylaminoimidazolesuccinocarboxamide synthase, EC 6.3.2.6
   5-amino-1-(5-phospho-D-ribosyl)imidazole-4-carboxylate + L-Aspartate + ATP ⇌ (S)-2-[5-Amino-1-(5-phospho-D-ribosyl)imidazole-4-carboxamido]succinate + ADP + H+ + Phosphate  (cytosol)
   Genes: purC [ECABU_c27880]

23. Adenylosuccinate synthase, EC 6.3.4.4
   L-Aspartate + GTP + IMP → N6-(1,2-Dicarboxyethyl)-AMP + GDP + 2 H+ + Phosphate  (cytosol)
   Genes: purA [ECABU_c47350]

24. GMP reductase, EC 1.7.1.7
   GMP + 2 H+ + Nicotinamide adenine dinucleotide phosphate - reduced → IMP + Nicotinamide adenine dinucleotide phosphate + Ammonium  (cytosol)
   Genes: guaC [ECABU_c01100]

25. IMP dehydrogenase, EC 1.1.1.205
   H2O + IMP + Nicotinamide adenine dinucleotide → H+ + Nicotinamide adenine dinucleotide - reduced + Xanthosine 5'-phosphate  (cytosol)
   Genes: guaB [ECABU_c28100]

26. GMP synthase, EC 6.3.5.2
   ATP + L-Glutamine + H2O + Xanthosine 5'-phosphate → AMP + L-Glutamate + GMP + 2 H+ + Diphosphate  (cytosol)
   Genes: guaA [ECABU_c28090]

Genes: purH, purK, purE, purB, purA, pyrI, pyrB, pyrD, pyrC, pyrG, purN, purT, guaC, guaA, guaB, purF, pyrF, pyrE, purD, purM, purC, purL

Subsystem: Purine and Pyrimidine Biosynthesis